Pathway figure: Two pathways of cellular TCR
Paper: UvrD helicase: An old dog with a new trick. Vitaliy Epshtein. Bioessays. ;37(1):12-19. PMC4418501, Figure 3
Candidate Homo sapiens genes, from OCR of the figure and alias matching: TRD, TRA, TNFSF14, TRB, TRG

Caption: Two pathways of cellular TCR. UvrD-dependent TCR (left). Under conditions of massive DNA damage, the SOS response increases UvrD output, which leads to UvrD dimerization, RNAP backtracking, and TCR.Mfd-dependent TCR (right). Cells with a steady-state level of DNA damage have low concentrations of UvrD, thus the UvrD-dependent pathway is repressed. DNA damage is located and removed via Mfd-dependent TCR. Proposed switch from Mfd to UvrD pathway under non-SOS stress conditions is shown by the dashed line.
